Reaction: D-amino-acid:(acceptor) oxidoreductase (deaminating)
KEGG reaction R01342

## Equation
alpha-Amino acid + H2O + Acceptor <=> 2-Oxo acid + Ammonia + Reduced acceptor

## Compounds
* H2O (C00001, H2O)
* Ammonia (C00014, NH3)
* Acceptor (C00028)
* Reduced acceptor (C00030)
* 2-Oxo acid (C00161, C2HO3R)
* alpha-Amino acid (C05167, C2H4NO2R)

## Substrate-product pairs
* 2-Oxo acid / alpha-Amino acid (RC00025)

## Enzymes
* D-arginine dehydrogenase (EC 1.4.99.6)

## Comment
* D-amino acid specific (see R07166)
